delta-amyrin synthase
Rhea reaction RHEA:31883

Enzyme classification: EC 5.4.99.55, delta-amyrin synthase
Equation: (S)-2,3-epoxysqualene = delta-amyrin
Participants:
- (S)-2,3-epoxysqualene: CHEBI:15441; formula C30H50O, charge 0; SMILES CC(C)=CCC/C(C)=C/CC/C(C)=C/CC/C=C(\C)CC/C=C(\C)CC[C@@H]1OC1(C)C
- delta-amyrin [δ-amyrin]: CHEBI:63467; formula C30H50O, charge 0; SMILES CC1(C)CC[C@]2(C)CC[C@]3(C)C(=C2C1)CC[C@@H]1[C@@]2(C)CC[C@H](O)C(C)(C)[C@@H]2CC[C@]13C
Reaction SMILES (left to right): CC(C)=CCC/C(C)=C/CC/C(C)=C/CC/C=C(\C)CC/C=C(\C)CC[C@@H]1OC1(C)C>>[H][C@]12CC/C3=C4\CC(C)(C)CC[C@]4(C)CC[C@@]3(C)[C@]1(C)CC[C@@]1([H])C(C)(C)[C@@H](O)CC[C@]21C
Status: approved, chemically balanced.
Cross-references: KEGG R09915; MetaCyc RXN-12847

Enzymes curated in Swiss-Prot (1 proteins, 1 organisms):
- Solanum lycopersicum (Tomato) (Lycopersicon esculentum): TTS2, Delta-amyrin synthase (E7DN64; experimental; PMID:21059824)

Literature: PMID:21059824
